# Diabetic nephropathy
KEGG disease H01456
Category: Metabolic disease; Endocrine disease; Urinary system disease

Diabetic nephropathy (DN), also called diabetic kidney disease, is a microvascular complication of diabetes that induces dysfunction in various cell types of the kidney, ultimately leading to renal failure. A clinical syndrome of DN is characterized by decreased glomerular filtration rate (GFR), excessive deposition of extracellular matrix proteins, thickening of the peripheral glomerular basement membrane, glomerular hypertrophy, tubulointerstitial fibrosis, increased excretion of albumin, and decreased creatinine clearance. It has been reported that angiotensin-converting enzyme, vascular endothelial growth factor A, and superoxide dismutase 2 are associated with DN.

Genes
(Type 1 DN) VEGFA (vascular endothelial growth factor A)
(Type 1,2 DN) ACE (angiotensin I converting enzyme)
(Type 1,2 DN) SOD2 (superoxide dismutase 2)

Pathways
AGE-RAGE signaling pathway in diabetic complications (hsa04933)
Renin-angiotensin system (hsa04614)
FoxO signaling pathway (hsa04068)
Longevity regulating pathway (hsa04211)

Drugs
Finerenone
Captopril
Losartan potassium
Irbesartan

Parent group
Microvascular complications of diabetes

Classification
Human diseases in ICD-11 classification > 16 Diseases of the genitourinary system > Diseases of the urinary system > Kidney failure > GB61  Chronic kidney disease

Cross-references
ICD-11: GB61.Z
ICD-10: E14.2
MeSH: D003928
OMIM: 603933 612624 612634

References
Alkayyali S and Lyssenko V. Genetics of diabetes complications. Mamm Genome 25:384-400 (2014) doi:10.1007/s00335-014-9543-x
Mooyaart AL et al. Genetic associations in diabetic nephropathy: a meta-analysis. Diabetologia 54:544-53 (2011) doi:10.1007/s00125-010-1996-1
Rizvi S et al. Association of genetic variants with diabetic nephropathy. World J Diabetes 5:809-16 (2014) doi:10.4239/wjd.v5.i6.809
Lim AKh. Diabetic nephropathy - complications and treatment. Int J Nephrol Renovasc Dis 7:361-81 (2014) doi:10.2147/IJNRD.S40172
Marre M et al. Contribution of genetic polymorphism in the renin-angiotensin system to the development of renal complications in insulin-dependent diabetes: Genetique de la Nephropathie Diabetique (GENEDIAB) study group. J Clin Invest 99:1585-95 (1997) PMID:9120002 [ACE]
Mollsten A et al. A functional polymorphism in the manganese superoxide dismutase gene and diabetic nephropathy. Diabetes 56:265-9 (2007) PMID:17192491 [SOD2]
